Unpuzzling COVID-19: tissue-related signaling pathways associated with SARS-CoV-2 infection and transmission
Unpuzzling COVID-19: tissue-related signaling pathways associated with SARS-CoV-2 infection and transmission. Daniella S. Battagello, et al. Clin Sci (Lond). 2020 Aug;134(16):2137-2160. PMC7443512, F3

Toll-like receptors (TLRs) 3 and TLR 7/8 recognize SARS-CoV-2 RNA and initiate the inflammatory cascade via type I and type II IFN gene expression and NF-κB nuclear translocation [,]. Via NF-κB, the expression of multiple pro-inflammatory genes is stimulated, including pro-IL-1β, pro-IL-18, TNF and IL-6 []. The virus is also recognized by cytoplasmic NLRP3, which forms, together with ASC and caspase-1 (Casp-1), the inflammasome complex that will cleave and release mature forms of IL-1β and IL-18 []. The cytokines IL-1β, IL-18 and TNF bind to specific receptors and promote further NF-κB nuclear translocation and phosphorylation of p38 MAPK, which will lead to great expression of pro-inflammatory cytokines and chemokines [,]. IL-6, an important player in COVID-19, binds IL-6R and gp130 receptors to activate JAK/STAT-3 pathway and then contribute to the CRS observed in COVID-19 patients [].
